Leaf aldehyde (cpd05405) in ModelSEED biochemistry

formula C6H10O, charge 0, mass 98.0; SMILES CCC/C=C/C=O; InChIKey MBDOYVRWFFCFHM-SNAWJCMRSA-N

Synonyms: (2E)-hex-2-enal; (E)-2-Hexenal; (E)-2-hexenal; (E)-hex--2-enal; (E)-hex-2-enal; 2-Hexenal, (2E)-; 2-trans-hexenal; 3-Propylacrolein

KEGG C08497; MetaCyc TRANS-2-HEXENAL; ChEBI 28913

Formed in:
- NAD + trans-2-hexenol <=> NADH + H+ + Leaf aldehyde (rxn19095)
- 3-Hexenal <=> Leaf aldehyde (rxn23668)
- trans-2-hexenol => 2 H+ + Leaf aldehyde (rxn30784)
- NADP + 3-Hexenol <=> NADPH + H+ + Leaf aldehyde (rxn35750, EC 1.1.1.71)
- NAD + 3-Hexenol <=> NADH + H+ + Leaf aldehyde (rxn35751, EC 1.1.1.71)
- NADP + hexanol <=> NADPH + 3 H+ + Leaf aldehyde (rxn36324, EC 1.1.1.71)
- NAD + hexanol <=> NADH + 3 H+ + Leaf aldehyde (rxn36325, EC 1.1.1.71)
Consumed in:
- NADPH + H+ + Leaf aldehyde <=> NADP + trans-2-hexenol (rxn19094, EC 1.1.1.-)
- H2O + NADP + Leaf aldehyde => NADPH + Hexanoate (rxn36649, EC 1.2.1.5)
- H2O + NAD + Leaf aldehyde => NADH + Hexanoate (rxn36650, EC 1.2.1.5)
- NADPH + H+ + Leaf aldehyde => NADP + hexanal (rxn37089, EC 1.3.1.74)
- NADH + H+ + Leaf aldehyde => NAD + hexanal (rxn37090, EC 1.3.1.74)